Drug: Temocillin (USAN)
KEGG drug D06064

Properties:
  Formula: C16H18N2O7S2
  Exact mass: 414.0555
  Mol weight: 414.46

Efficacy:
  Antibacterial, Cell wall biosynthesis inhibitor

Targets:
  penicillin binding protein

Pathways of the targets:
  Peptidoglycan biosynthesis (ko00550)

Class:
  Antibacterial
  DG01710  beta-Lactam antibiotic
  DG01713  Penicillin skeleton group
  DG01480  Penicillin
  DG01780  Extended spectrum penicillin

Classification:
  Anatomical Therapeutic Chemical (ATC) classification > J ANTIINFECTIVES FOR SYSTEMIC USE > J01 ANTIBACTERIALS FOR SYSTEMIC USE > J01C BETA-LACTAM ANTIBACTERIALS, PENICILLINS > J01CA Penicillins with extended spectrum > J01CA17 Temocillin
  Drug groups > Antibacterial > DG01710  beta-Lactam antibiotic > DG01713  Penicillin skeleton group > DG01480  Penicillin > DG00531  Temocillin
  Drug groups > Antibacterial > DG01780  Extended spectrum penicillin > DG00531  Temocillin
  Antimicrobials > Antibacterials > Cell wall biosynthesis inhibitor, beta-lactam > Extended spectrum penicillin

Comment:
  ATC code: J01CA17
  Chemical structure group: DG00531

Cross-references:
  CAS: 66148-78-5
  PubChem: 47207722
  ChEBI: 51817
  LigandBox: D06064
  J-GLOBAL: J21.367E
